MNXR153163: 4-(cytidine 5'-diphospho)-2-C-methyl-D-erythritol kinase

Reaction: 4-CDP-2-C-methyl-D-erythritol 2-phosphate + H(+) + ADP = ATP + 4-CDP-2-C-methyl-D-erythritol
Mass and charge balanced.
EC numbers: 2.7.1.148 (4-(cytidine 5'-diphospho)-2-C-methyl-D-erythritol kinase)

The same reaction in each source database:
- BiGG CDPMEK (4-(cytidine 5'-diphospho)-2-C-methyl-D-erythritol kinase): 2-phospho-4-(cytidine 5'-diphospho)-2-C-methyl-D-erythritol + ADP C10H12N5O10P2 + H+ = 4-(cytidine 5'-diphospho)-2-C-methyl-D-erythritol + ATP C10H12N5O13P3
- BiGG CDPMEK_1 (4-(cytidine 5'-diphospho)-2-C-methyl-D-erythritol kinase): 2-phospho-4-(cytidine 5'-diphospho)-2-C-methyl-D-erythritol + ADP C10H12N5O10P2 = 4-(cytidine 5'-diphospho)-2-C-methyl-D-erythritol + ATP C10H12N5O13P3
- BiGG CMK (4-(cytidine 5'-diphospho)-2-C-methyl-D-erythritol kinase): ADP C10H12N5O10P2 + H+ + 2-phospho-4-(cytidine 5'-diphospho)-2-C-methyl-D-erythritol = 4-(cytidine 5'-diphospho)-2-C-methyl-D-erythritol + ATP C10H12N5O13P3
- KEGG R05634 (ATP:4-(cytidine 5'-diphospho)-2-C-methyl-D-erythritol 2-phosphotransferase): 4-(Cytidine 5'-diphospho)-2-C-methyl-D-erythritol + ATP <=> 2-Phospho-4-(cytidine 5'-diphospho)-2-C-methyl-D-erythritol + ADP
- MetaCyc 2.7.1.148-RXN: 4-(cytidine 5'-diphospho)-2-C-methyl-D-erythritol + ATP => H+ + 2-phospho-4-(cytidine 5'-diphospho)-2-C-methyl-D-erythritol + ADP
- Rhea 18437: 4-CDP-2-C-methyl-D-erythritol + ATP = 4-CDP-2-C-methyl-D-erythritol 2-phosphate + ADP + H(+)
- ModelSEED rxn03908 (ATP:4-(Cytidine 5'-diphospho)-2-C-methyl-D-erythritol 2-phosphotransferase; 2-phosphotransferase; 4-(cytidine 5'-diphospho)-2-C-methyl-D-erythritol kinase; 4--cytidine5-diphospho-2-C-methyl-D-erythritolkinase; 4-diphosphocytidyl-2-C-methyl-D-erythritol kinase; 4-diphosphocytidyl-2-c-methyl-d-erythritol kinase; ATP: 4-(Cytidine 5'-diphospho)-2-C-methyl-D-erythritol; ATP:4-(cytidine 5'-diphospho)-2-C-methyl-D-erythritol 2-phosphotransferase; CDP-ME kinase; CMK; R05634): ATP + 4--cytidine5-diphospho-2-C-methyl-D-erythritol = ADP + H+ + 2-phospho-4--cytidine5-diphospho-2-C-methyl-D-erythritol
- ModelSEED rxn27525 (CDP-ME kinase; 2-phosphotransferase; 2.7.1.148-RXN.d; 4-(cytidine 5'-diphospho)-2-C-methyl-D-erythritol kinase; 4--cytidine5-diphospho-2-C-methyl-D-erythritolkinase; 4-diphosphocytidyl-2-C-methyl-D-erythritol kinase; 4-diphosphocytidyl-2-c-methyl-d-erythritol kinase; ATP: 4-(Cytidine 5'-diphospho)-2-C-methyl-D-erythritol; ATP:4-(Cytidine 5'-diphospho)-2-C-methyl-D-erythritol 2-phosphotransferase; ATP:4-(cytidine 5'-diphospho)-2-C-methyl-D-erythritol 2-phosphotransferase; CMK): ATP + 4--cytidine5-diphospho-2-C-methyl-D-erythritol = ADP + H+ + 2-phospho-4--cytidine5-diphospho-2-C-methyl-D-erythritol
- VMH CDPMEK: ATP + 4-(cytidine 5-diphospho)-2-C-methyl-D-erythritol => h + ADP + 2-phospho-4-(cytidine 5-diphospho)-2-C-methyl-D-erythritol
